Curated chemical-gene interactions, Comparative Toxicogenomics Database
Organism: Homo sapiens

Interactions in context:
- UGT2A1 protein results in increased glucuronidation of the compound (PMID 21164388)

Compound: 1,2-dihydro-1,2-dihydroxy-5-methylchrysene (MeSH C017229)
